Left side:
- L-glutamyl-5'-AMP [L-glutamyl-AMP(1−)]: CHEBI:144941; formula C15H20N6O10P, charge -1; SMILES Nc1ncnc2c1ncn2[C@@H]1O[C@H](COP(=O)([O-])OC(=O)[C@@H]([NH3+])CCC(=O)[O-])[C@@H](O)[C@H]1O
- holo-[peptidyl-carrier protein]: GENERIC:11480; reactive part O-(pantetheine-4'-phosphoryl)-L-serine residue (CHEBI:64479)
Right side:
- L-glutamyl-[peptidyl-carrier protein]: GENERIC:16100; reactive part O-[S-(L-glutamyl)pantetheine-4'-phosphoryl]serine residue (CHEBI:144960)
- AMP [adenosine 5'-monophosphate(2−)]: CHEBI:456215; formula C10H12N5O7P, charge -2; SMILES Nc1ncnc2c1ncn2[C@@H]1O[C@H](COP(=O)([O-])[O-])[C@@H](O)[C@H]1O
- H(+) [hydron]: CHEBI:15378; formula H, charge 1; SMILES [H+]
Reaction SMILES (left to right): NC1=NC=NC2=C1N=CN2[C@@H]1O[C@H](COP(=O)([O-])OC(=O)[C@@H]([NH3+])CCC(=O)[O-])[C@@H](O)[C@H]1O.*N[C@@H](COP(=O)([O-])OCC(C)(C)[C@@H](O)C(=O)NCCC(=O)NCCS)C(*)=O>>*N[C@@H](COP(=O)([O-])OCC(C)(C)[C@@H](O)C(=O)NCCC(=O)NCCSC(=O)[C@@H]([NH3+])CCC(=O)[O-])C(*)=O.NC1=NC=NC2=C1N=CN2[C@@H]1O[C@H](COP(=O)([O-])[O-])[C@@H](O)[C@H]1O.[H+]
Status: approved, chemically balanced.

Literature: PMID:25814981

These participants make up RHEA:62448: L-glutamyl-5'-AMP + holo-[peptidyl-carrier protein] = L-glutamyl-[peptidyl-carrier protein] + AMP + H(+)
Cross-references: MetaCyc RXN-19483; MetaCyc RXN-19484; KEGG R12729
Comment: RHEA:62448 part of RHEA:62452
